A compound

[Properties]
Formula: C6H10O7
Exact mass: 194.0427
Mol weight: 194.14

The compound described above: Galacturonic acid
KEGG compound C08348

[Cross-references]
CAS: 14982-50-4
PubChem: 10545
ChEBI: 33830 47954
PDB-CCD: GTR[PDBj]
NIKKAJI: J252.944K
